A KEGG ortholog group

Functional classification
- KEGG Orthology (KO) > Brite Hierarchies > Protein families: genetic information processing > Membrane trafficking
- Membrane trafficking > Endocytosis > Clathrin-mediated endocytosis > GPCR adaptor proteins

The ortholog described above: arrestin-related trafficking adapter 4/5/7
KEGG ortholog K20062
Symbol: ART4_5_7

Genes in model organisms
- Saccharomyces cerevisiae (budding yeast): ROG3, ART5, ROD1
- Schizosaccharomyces pombe (fission yeast): aly3, rod1

References
- Lin CH et al. Arrestin-related ubiquitin-ligase adaptors regulate endocytosis and protein turnover at the cell surface. Cell 135:714-25 (2008) PMID:18976803
- Andoh T et al. PY motifs of Rod1 are required for binding to Rsp5 and for drug resistance. FEBS Lett 525:131-4 (2002) PMID:12163175
